Relations of Homo sapiens LCAT in HumanCyc, through Pathway Commons
The pairs below are inferred automatically from reactions and complexes. Any citations are for those, not for the pair itself.

LCAT catalyses a step that follows the step catalysed by CEL [PMID 2066663, 2318975, 4335615, 4340992, 7350913, 9829992 and 2 more]; CEPT1 [PMID 10191259]; CHPT1; LIPA [PMID 11435418, 11966470]; LIPE [PMID 8812477]; LPCAT1; LPCAT2; LPCAT3; LPCAT4.
LCAT catalyses a step that precedes the step catalysed by CEL [PMID 2066663, 2318975, 4335615, 4340992, 7350913, 9829992 and 2 more]; CLC; LGALS13; LIPA [PMID 11435418, 11966470]; LIPE [PMID 8812477]; LPCAT1; LPCAT2; LPCAT3; LPCAT4; LYPLA1; LYPLA2; PLA2G15; PLB1; PNPLA6; PNPLA8.
LCAT controls consumption of 1,2-diacyl-sn-glycero-3-phosphocholine(1+) [PMID 4847537, 11435418, 11966470]; sterol.
LCAT controls production of 1-O-acyl-sn-glycero-3-phosphocholine(1+) [PMID 4335615, 4340992, 9829992]; steroid ester.